NADH-cytochrome b5 reductase-like (gene CYB5RL, UniProt Q6IPT4, HMDBP07266, locus 1p32.3)

Organism: Homo sapiens
EC: 1.6.2.2
General function: Involved in oxidoreductase activity
Specific function: NADH-cytochrome b5 reductases are involved in desaturation and elongation of fatty acids, cholesterol biosynthesis, drug metabolism, and, in erythrocyte, methemoglobin reduction (By similarity).
Domains: FAD_binding_6 (PF00970), NAD_binding_1 (PF00175), Oxidored-like (PF09791)

Reactions
NADH+ferricytochrome b5 = NAD+Hydrogen Ion + ferrocytochrome b5 (experimental data)

Associated metabolites
FAD; NAD; NADH; Hydrogen Ion

Gene Ontology
Function: catalytic activity; oxidoreductase activity
Molecular function: cytochrome-b5 reductase activity
Process: oxidation reduction; metabolic process

References
PMID 16710414